# scavenger
Organism: Homo sapiens
Source: Almen2009, functional category of intercellular communication
Parent category: receptor

Members (50):
1. CD207, CD248, CD36, CD68, CD69, CD72, CLEC10A, CLEC12A, CLEC12B, CLEC17A, CLEC1A, CLEC1B, CLEC2D, CLEC2L, CLEC4A, CLEC4C, CLEC4D, CLEC4E, CLEC4G, CLEC4M, CLEC5A, CLEC6A, CLEC7A, CLEC9A, CLECL1P, COLEC12, DGCR2, KLRB1, KLRC1, KLRC3, KLRD1, KLRF1, KLRG1, KLRG2, LAMP3, LAYN, LY75, MARCO, MEGF10, MEGF11, MRC1, MRC2, OLR1, PEAR1, PLA2R1, SCARB1, SCARB2, SCARF1, STAB1, STAB2